A KEGG ortholog group

[Functional classification]
* KEGG Orthology (KO) > Brite Hierarchies > Protein families: genetic information processing > Chaperones and folding catalysts
* Chaperones and folding catalysts > Other chaperones and cochaperones > Others

Name of this ortholog: tetratricopeptide repeat protein 1
KEGG ortholog K24926
Symbol: TTC1

[Genes in model organisms]
* Homo sapiens (human): TTC1
* Mus musculus (house mouse): Ttc1
* Drosophila melanogaster (fruit fly): Ttc1
* Caenorhabditis elegans (nematode): ttc-1
* Rattus norvegicus (rat): Ttc1
* Danio rerio (zebrafish): ttc1
* Oryza sativa japonica (Japanese rice): 4348950

[References]
* Murthy AE et al. Identification and characterization of two novel tetratricopeptide repeat-containing genes. DNA Cell Biol 15:727-35 (1996) PMID:8836031
